Category: Galanin/kisseptin/urotensin
Organism: Homo sapiens
Source: HPMR, subsubclass

Members (5):
- GALR1, GALR2, GALR3, KISS1R, UTS2R